One subsystem of iETEC_1333, a genome-scale metabolic model of Escherichia coli ETEC H10407: 246 reactions and 24 genes (part 1 of 2).

1. Acyl-(acyl carrier protein):phosphate acyltransferase (C12:0)
   Dodecanoyl-ACP (n-C12:0ACP) + H+ + Phosphate -> Acyl carrier protein + Dodecanoly-phosphate (n-C12:0)  (cytosol)
   Genes: ETEC_1159 and ETEC_1155

2. Acyl-phosphate:glycerol-3-phosphate acyltransferase (C12:0)
   Dodecanoly-phosphate (n-C12:0) + Glycerol 3-phosphate -> 1-dodecanoyl-sn-glycerol 3-phosphate + H+ + Phosphate  (cytosol)
   Genes: ETEC_3330

3. 1-tetradecanoyl-sn-glycerol 3-phosphate O-acyltransferase (n-C12:0), EC 2.3.1.51
   1-dodecanoyl-sn-glycerol 3-phosphate + Dodecanoyl-ACP (n-C12:0ACP) -> Acyl carrier protein + 1,2-didodecanoyl-sn-glycerol 3-phosphate  (cytosol)
   Genes: ETEC_3289

4. CDP-diacylglycerol synthetase (n-C12:0), EC 2.7.7.41
   CTP + H+ + 1,2-didodecanoyl-sn-glycerol 3-phosphate -> CDP-1,2-didodecanoylglycerol + Diphosphate  (cytosol)
   Genes: ETEC_0170

5. CDP-Diacylglycerol pyrophostatase (n-C12:0), EC 3.6.1.26
   CDP-1,2-didodecanoylglycerol + H2O -> CMP + 2 H+ + 1,2-didodecanoyl-sn-glycerol 3-phosphate  (cytosol)
   Genes: ETEC_4187

6. Phosphatidate phosphatase (n-C12:0)
   H2O + 1,2-didodecanoyl-sn-glycerol 3-phosphate -> 1,2-Diacyl-sn-glycerol (didodecanoyl, n-C12:0) + Phosphate  (cytosol)
   Genes: ETEC_1382

7. Diacylglycerol kinase (n-C12:0)
   1,2-Diacyl-sn-glycerol (didodecanoyl, n-C12:0) + ATP -> ADP + H+ + 1,2-didodecanoyl-sn-glycerol 3-phosphate  (cytosol)
   Genes: ETEC_4297

8. Phosphatidylglycerol synthase (n-C12:0), EC 2.7.8.5
   CDP-1,2-didodecanoylglycerol + Glycerol 3-phosphate -> CMP + H+ + Phosphatidylglycerophosphate (didodecanoyl, n-C12:0)  (cytosol)
   Genes: ETEC_2020

9. Phosphatidylglycerol phosphate phosphatase (n-C14:0), EC 3.1.3.27
   H2O + Phosphatidylglycerophosphate (didodecanoyl, n-C12:0) -> Phosphatidylglycerol (didodecanoyl, n-C12:0) + Phosphate  (cytosol)
   Genes: ETEC_1382 or ETEC_0471

10. Lysophospholipase L2 (acyltransferase, 2-acyl-glycerophosphoethanolamine, n-C12:0)
   2-Acyl-sn-glycero-3-phosphoethanolamine (n-C12:0) + Phosphatidylglycerol (didodecanoyl, n-C12:0) -> Acyl phosphatidylglycerol (n-C12:0) + Sn-Glycero-3-phosphoethanolamine  (cytosol)
   Genes: ETEC_4102

11. Glycerophosphodiester phosphodiesterase (Glycerophosphoethanolamine), EC 3.1.4.46, 3.1.4.2
   Sn-Glycero-3-phosphoethanolamine + H2O -> Ethanolamine + Glycerol 3-phosphate + H+  (cytosol)
   Genes: ETEC_3695

12. Acyl-phosphate:glycerol-3-phosphate acyltransferase (C14:0)
   Glycerol 3-phosphate + Tetradecanoyl-phosphate (n-C14:0) -> 1-tetradecanoyl-sn-glycerol 3-phosphate + H+ + Phosphate  (cytosol)
   Genes: ETEC_3330

13. 1-tetradecanoyl-sn-glycerol 3-phosphate O-acyltransferase (n-C14:0), EC 2.3.1.51
   1-tetradecanoyl-sn-glycerol 3-phosphate + Myristoyl-ACP (n-C14:0ACP) -> Acyl carrier protein + 1,2-ditetradecanoyl-sn-glycerol 3-phosphate  (cytosol)
   Genes: ETEC_3289

14. CDP-diacylglycerol synthetase (n-C14:0), EC 2.7.7.41
   CTP + H+ + 1,2-ditetradecanoyl-sn-glycerol 3-phosphate -> CDP-1,2-ditetradecanoylglycerol + Diphosphate  (cytosol)
   Genes: ETEC_0170

15. CDP-Diacylglycerol pyrophostatase (n-C14:0), EC 3.6.1.26
   CDP-1,2-ditetradecanoylglycerol + H2O -> CMP + 2 H+ + 1,2-ditetradecanoyl-sn-glycerol 3-phosphate  (cytosol)
   Genes: ETEC_4187

16. Phosphatidate phosphatase (n-C14:0)
   H2O + 1,2-ditetradecanoyl-sn-glycerol 3-phosphate -> 1,2-Diacyl-sn-glycerol (ditetradecanoyl, n-C14:0) + Phosphate  (cytosol)
   Genes: ETEC_1382

17. Diacylglycerol kinase (n-C14:0)
   1,2-Diacyl-sn-glycerol (ditetradecanoyl, n-C14:0) + ATP -> ADP + H+ + 1,2-ditetradecanoyl-sn-glycerol 3-phosphate  (cytosol)
   Genes: ETEC_4297

18. Phosphatidylglycerol synthase (n-C14:0)
   CDP-1,2-ditetradecanoylglycerol + Glycerol 3-phosphate -> CMP + H+ + Phosphatidylglycerophosphate (ditetradecanoyl, n-C14:0)  (cytosol)
   Genes: ETEC_2020

19. Phosphatidylglycerol phosphate phosphatase (n-C14:0)
   H2O + Phosphatidylglycerophosphate (ditetradecanoyl, n-C14:0) -> Phosphatidylglycerol (ditetradecanoyl, n-C14:0) + Phosphate  (cytosol)
   Genes: ETEC_1382 or ETEC_0471

20. Lysophospholipase L2 (acyltransferase, 2-acyl-glycerophosphoethanolamine, n-C14:0)
   2-Acyl-sn-glycero-3-phosphoethanolamine (n-C14:0) + Phosphatidylglycerol (ditetradecanoyl, n-C14:0) -> Acyl phosphatidylglycerol (n-C14:0) + Sn-Glycero-3-phosphoethanolamine  (cytosol)
   Genes: ETEC_4102

21. Lysophospholipase L2 (acyltransferase, 2-acyl-glycerophosphoglycerol, n-C14:0)
   2-Acyl-sn-glycero-3-phosphoglycerol (n-C14:0) + Phosphatidylglycerol (ditetradecanoyl, n-C14:0) -> Acyl phosphatidylglycerol (n-C14:0) + Glycerophosphoglycerol  (cytosol)
   Genes: ETEC_4102

22. Glycerophosphodiester phosphodiesterase (Glycerophosphoglycerol), EC 3.1.4.46
   Glycerophosphoglycerol + H2O -> Glycerol 3-phosphate + Glycerol + H+  (cytosol)
   Genes: ETEC_3695

23. Acyl-phosphate:glycerol-3-phosphate acyltransferase (C14:1)
   Glycerol 3-phosphate + Tetradecanoyl-phosphate (n-C14:1) -> 1-tetradec-7-enoyl-sn-glycerol 3-phosphate + H+ + Phosphate  (cytosol)
   Genes: ETEC_3330

24. 1-tetradec-7-enoyl-sn-glycerol 3-phosphate O-acyltransferase (n-C14:1), EC 2.3.1.51
   1-tetradec-7-enoyl-sn-glycerol 3-phosphate + Cis-tetradec-7-enoyl-[acyl-carrier protein] (n-C14:1) -> Acyl carrier protein + 1,2-ditetradec-7-enoyl-sn-glycerol 3-phosphate  (cytosol)
   Genes: ETEC_3289

25. CDP-diacylglycerol synthetase (n-C14:1), EC 2.7.7.41
   CTP + H+ + 1,2-ditetradec-7-enoyl-sn-glycerol 3-phosphate -> CDP-1,2-ditetradec-7-enoylglycerol + Diphosphate  (cytosol)
   Genes: ETEC_0170

26. CDP-Diacylglycerol pyrophostatase (n-C14:1), EC 3.6.1.26
   CDP-1,2-ditetradec-7-enoylglycerol + H2O -> CMP + 2 H+ + 1,2-ditetradec-7-enoyl-sn-glycerol 3-phosphate  (cytosol)
   Genes: ETEC_4187

27. Phosphatidate phosphatase (n-C14:1)
   H2O + 1,2-ditetradec-7-enoyl-sn-glycerol 3-phosphate -> 1,2-Diacyl-sn-glycerol (ditetradec-7-enoyl, n-C14:1) + Phosphate  (cytosol)
   Genes: ETEC_1382

28. Diacylglycerol kinase (n-C14:1)
   1,2-Diacyl-sn-glycerol (ditetradec-7-enoyl, n-C14:1) + ATP -> ADP + H+ + 1,2-ditetradec-7-enoyl-sn-glycerol 3-phosphate  (cytosol)
   Genes: ETEC_4297

29. Phosphatidylglycerol synthase (n-C14:1)
   CDP-1,2-ditetradec-7-enoylglycerol + Glycerol 3-phosphate -> CMP + H+ + Phosphatidylglycerophosphate (ditetradec-7-enoyl, n-C14:1)  (cytosol)
   Genes: ETEC_2020

30. Phosphatidylglycerol phosphate phosphatase (n-C14:1)
   H2O + Phosphatidylglycerophosphate (ditetradec-7-enoyl, n-C14:1) -> Phosphatidylglycerol (ditetradec-7-enoyl, n-C14:1) + Phosphate  (cytosol)
   Genes: ETEC_1382 or ETEC_0471

31. Lysophospholipase L2 (acyltransferase, 2-acyl-glycerophosphoethanolamine, n-C14:1)
   2-Acyl-sn-glycero-3-phosphoethanolamine (n-C14:1) + Phosphatidylglycerol (ditetradec-7-enoyl, n-C14:1) -> Acyl phosphatidylglycerol (n-C14:1) + Sn-Glycero-3-phosphoethanolamine  (cytosol)
   Genes: ETEC_4102

32. Lysophospholipase L2 (acyltransferase, 2-acyl-glycerophosphoglycerol, n-C14:1)
   2-Acyl-sn-glycero-3-phosphoglycerol (n-C14:1) + Phosphatidylglycerol (ditetradec-7-enoyl, n-C14:1) -> Acyl phosphatidylglycerol (n-C14:1) + Glycerophosphoglycerol  (cytosol)
   Genes: ETEC_4102

33. Phosphatidylserine syntase (n-C14:1)
   CDP-1,2-ditetradec-7-enoylglycerol + L-Serine -> CMP + H+ + Phosphatidylserine (ditetradec-7-enoyl, n-C14:1)  (cytosol)
   Genes: ETEC_2798

34. Phosphatidylserine decarboxylase (n-C14:1)
   H+ + Phosphatidylserine (ditetradec-7-enoyl, n-C14:1) -> CO2 + Phosphatidylethanolamine (ditetradec-7-enoyl, n-C14:1)  (cytosol)
   Genes: ETEC_4509

35. Acyl-phosphate:glycerol-3-phosphate acyltransferase (C16:0)
   Glycerol 3-phosphate + Hexadecanoyl-phosphate (n-C16:0) -> 1-hexadecanoyl-sn-glycerol 3-phosphate + H+ + Phosphate  (cytosol)
   Genes: ETEC_3330

36. 1-hexadecanoyl-sn-glycerol 3-phosphate O-acyltransferase (n-C16:0), EC 2.3.1.51
   1-hexadecanoyl-sn-glycerol 3-phosphate + Palmitoyl-ACP (n-C16:0ACP) -> Acyl carrier protein + 1,2-dihexadecanoyl-sn-glycerol 3-phosphate  (cytosol)
   Genes: ETEC_3289

37. CDP-diacylglycerol synthetase (n-C16:0), EC 2.7.7.41
   CTP + H+ + 1,2-dihexadecanoyl-sn-glycerol 3-phosphate -> CDP-1,2-dihexadecanoylglycerol + Diphosphate  (cytosol)
   Genes: ETEC_0170

38. CDP-Diacylglycerol pyrophostatase (n-C16:0), EC 3.6.1.26
   CDP-1,2-dihexadecanoylglycerol + H2O -> CMP + 2 H+ + 1,2-dihexadecanoyl-sn-glycerol 3-phosphate  (cytosol)
   Genes: ETEC_4187

39. Phosphatidate phosphatase (n-C16:0), EC 3.1.3.4
   H2O + 1,2-dihexadecanoyl-sn-glycerol 3-phosphate -> 1,2-Diacyl-sn-glycerol (dihexadecanoyl, n-C16:0) + Phosphate  (cytosol)
   Genes: ETEC_1382

40. Diacylglycerol kinase (n-C16:0), EC 2.7.1.107
   1,2-Diacyl-sn-glycerol (dihexadecanoyl, n-C16:0) + ATP -> ADP + H+ + 1,2-dihexadecanoyl-sn-glycerol 3-phosphate  (cytosol)
   Genes: ETEC_4297

41. Phosphatidylglycerol synthase (n-C16:0), EC 2.7.8.5
   CDP-1,2-dihexadecanoylglycerol + Glycerol 3-phosphate -> CMP + H+ + Phosphatidylglycerophosphate (dihexadecanoyl, n-C16:0)  (cytosol)
   Genes: ETEC_2020

42. Phosphatidylglycerol phosphate phosphatase (n-C16:0), EC 3.1.3.27
   H2O + Phosphatidylglycerophosphate (dihexadecanoyl, n-C16:0) -> Phosphatidylglycerol (dihexadecanoyl, n-C16:0) + Phosphate  (cytosol)
   Genes: ETEC_0471 or ETEC_1382

43. Lysophospholipase L2 (acyltransferase, 2-acyl-glycerophosphoethanolamine, n-C16:0)
   2-Acyl-sn-glycero-3-phosphoethanolamine (n-C16:0) + Phosphatidylglycerol (dihexadecanoyl, n-C16:0) -> Acyl phosphatidylglycerol (n-C16:0) + Sn-Glycero-3-phosphoethanolamine  (cytosol)
   Genes: ETEC_4102

44. Lysophospholipase L2 (acyltransferase, 2-acyl-glycerophosphoglycerol, n-C16:0)
   2-Acyl-sn-glycero-3-phosphoglycerol (n-C16:0) + Phosphatidylglycerol (dihexadecanoyl, n-C16:0) -> Acyl phosphatidylglycerol (n-C16:0) + Glycerophosphoglycerol  (cytosol)
   Genes: ETEC_4102

45. Phosphatidylserine syntase (n-C16:0), EC 2.7.8.8
   CDP-1,2-dihexadecanoylglycerol + L-Serine -> CMP + H+ + Phosphatidylserine (dihexadecanoyl, n-C16:0)  (cytosol)
   Genes: ETEC_2798

46. Phosphatidylserine decarboxylase (n-C16:0), EC 4.1.1.65
   H+ + Phosphatidylserine (dihexadecanoyl, n-C16:0) -> CO2 + Phosphatidylethanolamine (dihexadecanoyl, n-C16:0)  (cytosol)
   Genes: ETEC_4509

47. Acyl-phosphate:glycerol-3-phosphate acyltransferase (C16:1)
   Glycerol 3-phosphate + Hexadecanoyl-phosphate (n-C16:1) -> 1-hexadec-9-enoyl-sn-glycerol 3-phosphate + H+ + Phosphate  (cytosol)
   Genes: ETEC_3330

48. 1-hexadec-7-enoyl-sn-glycerol 3-phosphate O-acyltransferase (n-C16:1), EC 2.3.1.51
   1-hexadec-9-enoyl-sn-glycerol 3-phosphate + Cis-hexadec-9-enoyl-[acyl-carrier protein] (n-C16:1) -> Acyl carrier protein + 1,2-dihexadec-9-enoyl-sn-glycerol 3-phosphate  (cytosol)
   Genes: ETEC_3289

49. CDP-diacylglycerol synthetase (n-C16:1), EC 2.7.7.41
   CTP + H+ + 1,2-dihexadec-9-enoyl-sn-glycerol 3-phosphate -> CDP-1,2-dihexadec-9-enoylglycerol + Diphosphate  (cytosol)
   Genes: ETEC_0170

50. CDP-Diacylglycerol pyrophostatase (n-C16:1), EC 3.6.1.26
   CDP-1,2-dihexadec-9-enoylglycerol + H2O -> CMP + 2 H+ + 1,2-dihexadec-9-enoyl-sn-glycerol 3-phosphate  (cytosol)
   Genes: ETEC_4187

51. Phosphatidate phosphatase (n-C16:1)
   H2O + 1,2-dihexadec-9-enoyl-sn-glycerol 3-phosphate -> 1,2-Diacyl-sn-glycerol (dihexadec-9-enoyl, n-C16:1) + Phosphate  (cytosol)
   Genes: ETEC_1382

52. Diacylglycerol kinase (n-C16:1)
   1,2-Diacyl-sn-glycerol (dihexadec-9-enoyl, n-C16:1) + ATP -> ADP + H+ + 1,2-dihexadec-9-enoyl-sn-glycerol 3-phosphate  (cytosol)
   Genes: ETEC_4297

53. Phosphatidylglycerol synthase (n-C16:1), EC 2.7.8.5
   CDP-1,2-dihexadec-9-enoylglycerol + Glycerol 3-phosphate -> CMP + H+ + Phosphatidylglycerophosphate (dihexadec-9-enoyl, n-C16:1)  (cytosol)
   Genes: ETEC_2020

54. Phosphatidylglycerol phosphate phosphatase (n-C16:1), EC 3.1.3.27
   H2O + Phosphatidylglycerophosphate (dihexadec-9-enoyl, n-C16:1) -> Phosphatidylglycerol (dihexadec-9-enoyl, n-C16:1) + Phosphate  (cytosol)
   Genes: ETEC_1382 or ETEC_0471

55. Cyclopropane fatty acid synthase (Phosphatidylglycerol, n-C16:0), EC 2.1.1.79
   2 S-Adenosyl-L-methionine + Phosphatidylglycerol (dihexadec-9-enoyl, n-C16:1) -> 2 S-Adenosyl-L-homocysteine + Cyclopropane phosphatidylglycerol (dihexadec-9,10-cyclo-anoyl, n-C16:0 cyclo) + 2 H+  (cytosol)
   Genes: ETEC_1696

56. Lysophospholipase L2 (acyltransferase, 2-acyl-glycerophosphoethanolamine, n-C16:1)
   2-Acyl-sn-glycero-3-phosphoethanolamine (n-C16:1) + Phosphatidylglycerol (dihexadec-9-enoyl, n-C16:1) -> Acyl phosphatidylglycerol (n-C16:1) + Sn-Glycero-3-phosphoethanolamine  (cytosol)
   Genes: ETEC_4102

57. Lysophospholipase L2 (acyltransferase, 2-acyl-glycerophosphoglycerol, n-C16:1)
   2-Acyl-sn-glycero-3-phosphoglycerol (n-C16:1) + Phosphatidylglycerol (dihexadec-9-enoyl, n-C16:1) -> Acyl phosphatidylglycerol (n-C16:1) + Glycerophosphoglycerol  (cytosol)
   Genes: ETEC_4102

58. Phosphatidylserine syntase (n-C16:1), EC 2.7.8.8
   CDP-1,2-dihexadec-9-enoylglycerol + L-Serine -> CMP + H+ + Phosphatidylserine (dihexadec-9-enoyl, n-C16:1)  (cytosol)
   Genes: ETEC_2798

59. Phosphatidylserine decarboxylase (n-C16:1), EC 4.1.1.65
   H+ + Phosphatidylserine (dihexadec-9-enoyl, n-C16:1) -> CO2 + Phosphatidylethanolamine (dihexadec-9enoyl, n-C16:1)  (cytosol)
   Genes: ETEC_4509

60. Cyclopropane fatty acid synthase (Phosphatidylethanolamine, n-C16:0), EC 2.1.1.79
   2 S-Adenosyl-L-methionine + Phosphatidylethanolamine (dihexadec-9enoyl, n-C16:1) -> 2 S-Adenosyl-L-homocysteine + Cyclopropane phosphatidylethanolamine (dihexadec-9,10-cyclo-anoyl, n-C16:0 cyclo) + 2 H+  (cytosol)
   Genes: ETEC_1696

61. Acyl-phosphate:glycerol-3-phosphate acyltransferase (C18:0)
   Glycerol 3-phosphate + Octadecanoyl-phosphate (n-C18:0) -> 1-octadecanoyl-sn-glycerol 3-phosphate + H+ + Phosphate  (cytosol)
   Genes: ETEC_3330

62. 1-octadecanoyl-sn-glycerol 3-phosphate O-acyltransferase (n-C18:0), EC 2.3.1.51
   1-octadecanoyl-sn-glycerol 3-phosphate + Octadecanoyl-ACP (n-C18:0ACP) -> Acyl carrier protein + 1,2-dioctadecanoyl-sn-glycerol 3-phosphate  (cytosol)
   Genes: ETEC_3289

63. CDP-diacylglycerol synthetase (n-C18:0), EC 2.7.7.41
   CTP + H+ + 1,2-dioctadecanoyl-sn-glycerol 3-phosphate -> CDP-1,2-dioctadecanoylglycerol + Diphosphate  (cytosol)
   Genes: ETEC_0170

64. CDP-Diacylglycerol pyrophostatase (n-C18:0), EC 3.6.1.26
   CDP-1,2-dioctadecanoylglycerol + H2O -> CMP + 2 H+ + 1,2-dioctadecanoyl-sn-glycerol 3-phosphate  (cytosol)
   Genes: ETEC_4187

65. Phosphatidate phosphatase (n-C18:0)
   H2O + 1,2-dioctadecanoyl-sn-glycerol 3-phosphate -> 1,2-Diacyl-sn-glycerol (dioctadecanoyl, n-C18:0) + Phosphate  (cytosol)
   Genes: ETEC_1382

66. Diacylglycerol kinase (n-C18:0)
   1,2-Diacyl-sn-glycerol (dioctadecanoyl, n-C18:0) + ATP -> ADP + H+ + 1,2-dioctadecanoyl-sn-glycerol 3-phosphate  (cytosol)
   Genes: ETEC_4297

67. Phosphatidylglycerol synthase (n-C18:0), EC 2.7.8.5
   CDP-1,2-dioctadecanoylglycerol + Glycerol 3-phosphate -> CMP + H+ + Phosphatidylglycerophosphate (dioctadecanoyl, n-C18:0)  (cytosol)
   Genes: ETEC_2020

68. Phosphatidylglycerol phosphate phosphatase (n-C18:0), EC 3.1.3.27
   H2O + Phosphatidylglycerophosphate (dioctadecanoyl, n-C18:0) -> Phosphatidylglycerol (dioctadecanoyl, n-C18:0) + Phosphate  (cytosol)
   Genes: ETEC_0471 or ETEC_1382

69. Lysophospholipase L2 (acyltransferase, 2-acyl-glycerophosphoethanolamine, n-C18:0)
   2-Acyl-sn-glycero-3-phosphoethanolamine (n-C18:0) + Phosphatidylglycerol (dioctadecanoyl, n-C18:0) -> Acyl phosphatidylglycerol (n-C18:0) + Sn-Glycero-3-phosphoethanolamine  (cytosol)
   Genes: ETEC_4102

70. Lysophospholipase L2 (acyltransferase, 2-acyl-glycerophosphoglycerol, n-C18:0)
   2-Acyl-sn-glycero-3-phosphoglycerol (n-C18:0) + Phosphatidylglycerol (dioctadecanoyl, n-C18:0) -> Acyl phosphatidylglycerol (n-C18:0) + Glycerophosphoglycerol  (cytosol)
   Genes: ETEC_4102

71. Phosphatidylserine syntase (n-C18:0), EC 2.7.8.8
   CDP-1,2-dioctadecanoylglycerol + L-Serine -> CMP + H+ + Phosphatidylserine (dioctadecanoyl, n-C18:0)  (cytosol)
   Genes: ETEC_2798

72. Phosphatidylserine decarboxylase (n-C18:0), EC 4.1.1.65
   H+ + Phosphatidylserine (dioctadecanoyl, n-C18:0) -> CO2 + Phosphatidylethanolamine (dioctadecanoyl, n-C18:0)  (cytosol)
   Genes: ETEC_4509

73. Acyl-phosphate:glycerol-3-phosphate acyltransferase (C18:1)
   Glycerol 3-phosphate + Octadecanoyl-phosphate (n-C18:1) -> 1-octadec-11-enoyl-sn-glycerol 3-phosphate + H+ + Phosphate  (cytosol)
   Genes: ETEC_3330

74. 1-octadec-7-enoyl-sn-glycerol 3-phosphate O-acyltransferase (n-C18:1), EC 2.3.1.51
   1-octadec-11-enoyl-sn-glycerol 3-phosphate + Cis-octadec-11-enoyl-[acyl-carrier protein] (n-C18:1) -> Acyl carrier protein + 1,2-dioctadec-11-enoyl-sn-glycerol 3-phosphate  (cytosol)
   Genes: ETEC_3289

75. CDP-diacylglycerol synthetase (n-C18:1), EC 2.7.7.41
   CTP + H+ + 1,2-dioctadec-11-enoyl-sn-glycerol 3-phosphate -> CDP-1,2-dioctadec-11-enoylglycerol + Diphosphate  (cytosol)
   Genes: ETEC_0170

76. CDP-Diacylglycerol pyrophostatase (n-C18:1), EC 3.6.1.26
   CDP-1,2-dioctadec-11-enoylglycerol + H2O -> CMP + 2 H+ + 1,2-dioctadec-11-enoyl-sn-glycerol 3-phosphate  (cytosol)
   Genes: ETEC_4187

77. Phosphatidate phosphatase (n-C18:1)
   H2O + 1,2-dioctadec-11-enoyl-sn-glycerol 3-phosphate -> 1,2-Diacyl-sn-glycerol (dioctadec-11-enoyl, n-C18:1) + Phosphate  (cytosol)
   Genes: ETEC_1382

78. Diacylglycerol kinase (n-C18:1)
   1,2-Diacyl-sn-glycerol (dioctadec-11-enoyl, n-C18:1) + ATP -> ADP + H+ + 1,2-dioctadec-11-enoyl-sn-glycerol 3-phosphate  (cytosol)
   Genes: ETEC_4297

79. Phosphatidylglycerol synthase (n-C18:1), EC 2.7.8.5
   CDP-1,2-dioctadec-11-enoylglycerol + Glycerol 3-phosphate -> CMP + H+ + Phosphatidylglycerophosphate (dioctadec-11-enoyl, n-C18:1)  (cytosol)
   Genes: ETEC_2020

80. Phosphatidylglycerol phosphate phosphatase (n-C18:1), EC 3.1.3.27
   H2O + Phosphatidylglycerophosphate (dioctadec-11-enoyl, n-C18:1) -> Phosphatidylglycerol (dioctadec-11-enoyl, n-C18:1) + Phosphate  (cytosol)
   Genes: ETEC_1382 or ETEC_0471

81. Cyclopropane fatty acid synthase (Phosphatidylglycerol, n-C18:0), EC 2.1.1.79
   2 S-Adenosyl-L-methionine + Phosphatidylglycerol (dioctadec-11-enoyl, n-C18:1) -> 2 S-Adenosyl-L-homocysteine + Cyclopropane phosphatidylglycerol (dioctadec-11,12-cyclo-anoyl, n-C18:0 cyclo) + 2 H+  (cytosol)
   Genes: ETEC_1696

82. Lysophospholipase L2 (acyltransferase, 2-acyl-glycerophosphoethanolamine, n-C18:1)
   2-Acyl-sn-glycero-3-phosphoethanolamine (n-C18:1) + Phosphatidylglycerol (dioctadec-11-enoyl, n-C18:1) -> Acyl phosphatidylglycerol (n-C18:1) + Sn-Glycero-3-phosphoethanolamine  (cytosol)
   Genes: ETEC_4102

83. Lysophospholipase L2 (acyltransferase, 2-acyl-glycerophosphoglycerol, n-C18:1)
   2-Acyl-sn-glycero-3-phosphoglycerol (n-C18:1) + Phosphatidylglycerol (dioctadec-11-enoyl, n-C18:1) -> Acyl phosphatidylglycerol (n-C18:1) + Glycerophosphoglycerol  (cytosol)
   Genes: ETEC_4102

84. Phosphatidylserine syntase (n-C18:1), EC 2.7.8.8
   CDP-1,2-dioctadec-11-enoylglycerol + L-Serine -> CMP + H+ + Phosphatidylserine (dioctadec-11-enoyl, n-C18:1)  (cytosol)
   Genes: ETEC_2798

85. Phosphatidylserine decarboxylase (n-C18:1), EC 4.1.1.65
   H+ + Phosphatidylserine (dioctadec-11-enoyl, n-C18:1) -> CO2 + Phosphatidylethanolamine (dioctadec-11-enoyl, n-C18:1)  (cytosol)
   Genes: ETEC_4509

86. Cyclopropane fatty acid synthase (Phosphatidylethanolamine, n-C18:0), EC 2.1.1.79
   2 S-Adenosyl-L-methionine + Phosphatidylethanolamine (dioctadec-11-enoyl, n-C18:1) -> 2 S-Adenosyl-L-homocysteine + Cyclopropane phosphatidylethanolamine (dioctadec-11,12-cyclo-anoyl, n-C18:0 cyclo) + 2 H+  (cytosol)
   Genes: ETEC_1696

87. Glycerol-3-phosphate acyltransferase (C12:0), EC 2.3.1.15
   Dodecanoyl-ACP (n-C12:0ACP) + Glycerol 3-phosphate -> 1-dodecanoyl-sn-glycerol 3-phosphate + Acyl carrier protein  (cytosol)
   Genes: ETEC_1159 and ETEC_4296

88. Glycerol-3-phosphate acyltransferase (C14:0), EC 2.3.1.15
   Glycerol 3-phosphate + Myristoyl-ACP (n-C14:0ACP) -> 1-tetradecanoyl-sn-glycerol 3-phosphate + Acyl carrier protein  (cytosol)
   Genes: ETEC_1159 and ETEC_4296

89. Glycerol-3-phosphate acyltransferase (C14:1), EC 2.3.1.15
   Glycerol 3-phosphate + Cis-tetradec-7-enoyl-[acyl-carrier protein] (n-C14:1) -> 1-tetradec-7-enoyl-sn-glycerol 3-phosphate + Acyl carrier protein  (cytosol)
   Genes: ETEC_1159 and ETEC_4296

90. Glycerol-3-phosphate acyltransferase (C16:0), EC 2.3.1.15
   Glycerol 3-phosphate + Palmitoyl-ACP (n-C16:0ACP) -> 1-hexadecanoyl-sn-glycerol 3-phosphate + Acyl carrier protein  (cytosol)
   Genes: ETEC_1159 and ETEC_4296

91. Glycerol-3-phosphate acyltransferase (C16:1), EC 2.3.1.15
   Glycerol 3-phosphate + Cis-hexadec-9-enoyl-[acyl-carrier protein] (n-C16:1) -> 1-hexadec-9-enoyl-sn-glycerol 3-phosphate + Acyl carrier protein  (cytosol)
   Genes: ETEC_1159 and ETEC_4296

92. Glycerol-3-phosphate acyltransferase (C18:0), EC 2.3.1.15
   Glycerol 3-phosphate + Octadecanoyl-ACP (n-C18:0ACP) -> 1-octadecanoyl-sn-glycerol 3-phosphate + Acyl carrier protein  (cytosol)
   Genes: ETEC_1159 and ETEC_4296

93. Glycerol-3-phosphate acyltransferase (C18:1), EC 2.3.1.15
   Glycerol 3-phosphate + Cis-octadec-11-enoyl-[acyl-carrier protein] (n-C18:1) -> 1-octadec-11-enoyl-sn-glycerol 3-phosphate + Acyl carrier protein  (cytosol)
   Genes: ETEC_1159 and ETEC_4296

94. Phosphatidylserine syntase (n-C14:0)
   CDP-1,2-ditetradecanoylglycerol + L-Serine -> CMP + H+ + Phosphatidylserine (ditetradecanoyl, n-C14:0)  (cytosol)
   Genes: ETEC_2798

95. Phosphatidylserine decarboxylase (n-C14:0)
   H+ + Phosphatidylserine (ditetradecanoyl, n-C14:0) -> CO2 + Phosphatidylethanolamine (ditetradecanoyl, n-C14:0)  (cytosol)
   Genes: ETEC_4509

96. Lysophospholipase L2 (acyltransferase, 2-acyl-glycerophosphoglycerol, n-C12:0)
   2-Acyl-sn-glycero-3-phosphoglycerol (n-C12:0) + Phosphatidylglycerol (didodecanoyl, n-C12:0) -> Acyl phosphatidylglycerol (n-C12:0) + Glycerophosphoglycerol  (cytosol)
   Genes: ETEC_4102

97. Phosphatidylserine syntase (n-C12:0), EC 2.7.8.8
   CDP-1,2-didodecanoylglycerol + L-Serine -> CMP + H+ + Phosphatidylserine (didodecanoyl, n-C12:0)  (cytosol)
   Genes: ETEC_2798

98. Phosphatidylserine decarboxylase (n-C12:0), EC 4.1.1.65
   H+ + Phosphatidylserine (didodecanoyl, n-C12:0) -> CO2 + Phosphatidylethanolamine (didodecanoyl, n-C12:0)  (cytosol)
   Genes: ETEC_4509

99. Acylphosphatase (C12:0)
   Dodecanoly-phosphate (n-C12:0) + H2O -> Dodecanoate (n-C12:0) + 2 H+ + Phosphate  (cytosol)
   Genes: ETEC_1038

100. 2-acyl-glycerophospho-ethanolamine acyltransferase (n-C12:0)
   2-Acyl-sn-glycero-3-phosphoethanolamine (n-C12:0) + ATP + Dodecanoate (n-C12:0) -> AMP + Phosphatidylethanolamine (didodecanoyl, n-C12:0) + Diphosphate  (cytosol)
   Genes: ETEC_3023

101. 2-acyl-glycerophospho-glycerol acyltransferase (n-C12:0)
   2-Acyl-sn-glycero-3-phosphoglycerol (n-C12:0) + ATP + Dodecanoate (n-C12:0) -> AMP + Phosphatidylglycerol (didodecanoyl, n-C12:0) + Diphosphate  (cytosol)
   Genes: ETEC_3023

102. Acyl-(acyl carrier protein):phosphate acyltransferase (C14:0)
   H+ + Myristoyl-ACP (n-C14:0ACP) + Phosphate -> Acyl carrier protein + Tetradecanoyl-phosphate (n-C14:0)  (cytosol)
   Genes: ETEC_1159 and ETEC_1155

103. Acylphosphatase (C14:0)
   H2O + Tetradecanoyl-phosphate (n-C14:0) -> 2 H+ + Phosphate + Tetradecanoate (n-C14:0)  (cytosol)
   Genes: ETEC_1038

104. 2-acyl-glycerophospho-ethanolamine acyltransferase (n-C14:0)
   2-Acyl-sn-glycero-3-phosphoethanolamine (n-C14:0) + ATP + Tetradecanoate (n-C14:0) -> AMP + Phosphatidylethanolamine (ditetradecanoyl, n-C14:0) + Diphosphate  (cytosol)
   Genes: ETEC_3023

105. 2-acyl-glycerophospho-glycerol acyltransferase (n-C14:0)
   2-Acyl-sn-glycero-3-phosphoglycerol (n-C14:0) + ATP + Tetradecanoate (n-C14:0) -> AMP + Phosphatidylglycerol (ditetradecanoyl, n-C14:0) + Diphosphate  (cytosol)
   Genes: ETEC_3023

106. Acyl-(acyl carrier protein):phosphate acyltransferase (C14:1)
   H+ + Phosphate + Cis-tetradec-7-enoyl-[acyl-carrier protein] (n-C14:1) -> Acyl carrier protein + Tetradecanoyl-phosphate (n-C14:1)  (cytosol)
   Genes: ETEC_1159 and ETEC_1155

107. Acylphosphatase (C14:1)
   H2O + Tetradecanoyl-phosphate (n-C14:1) -> 2 H+ + Phosphate + Tetradecenoate (n-C14:1)  (cytosol)
   Genes: ETEC_1038

108. 2-acyl-glycerophospho-ethanolamine acyltransferase (n-C14:1)
   2-Acyl-sn-glycero-3-phosphoethanolamine (n-C14:1) + ATP + Tetradecenoate (n-C14:1) -> AMP + Phosphatidylethanolamine (ditetradec-7-enoyl, n-C14:1) + Diphosphate  (cytosol)
   Genes: ETEC_3023

109. 2-acyl-glycerophospho-glycerol acyltransferase (n-C14:1)
   2-Acyl-sn-glycero-3-phosphoglycerol (n-C14:1) + ATP + Tetradecenoate (n-C14:1) -> AMP + Phosphatidylglycerol (ditetradec-7-enoyl, n-C14:1) + Diphosphate  (cytosol)
   Genes: ETEC_3023

110. Acyl-(acyl carrier protein):phosphate acyltransferase (C16:0)
   H+ + Palmitoyl-ACP (n-C16:0ACP) + Phosphate -> Acyl carrier protein + Hexadecanoyl-phosphate (n-C16:0)  (cytosol)
   Genes: ETEC_1159 and ETEC_1155

111. Acylphosphatase (C16:0)
   H2O + Hexadecanoyl-phosphate (n-C16:0) -> 2 H+ + Hexadecanoate (n-C16:0) + Phosphate  (cytosol)
   Genes: ETEC_1038

112. 2-acyl-glycerophospho-ethanolamine acyltransferase (n-C16:0), EC 2.3.1.40
   2-Acyl-sn-glycero-3-phosphoethanolamine (n-C16:0) + ATP + Hexadecanoate (n-C16:0) -> AMP + Phosphatidylethanolamine (dihexadecanoyl, n-C16:0) + Diphosphate  (cytosol)
   Genes: ETEC_3023

113. 2-acyl-glycerophospho-glycerol acyltransferase (n-C16:0)
   2-Acyl-sn-glycero-3-phosphoglycerol (n-C16:0) + ATP + Hexadecanoate (n-C16:0) -> AMP + Phosphatidylglycerol (dihexadecanoyl, n-C16:0) + Diphosphate  (cytosol)
   Genes: ETEC_3023

114. Acyl-(acyl carrier protein):phosphate acyltransferase (C16:1)
   H+ + Cis-hexadec-9-enoyl-[acyl-carrier protein] (n-C16:1) + Phosphate -> Acyl carrier protein + Hexadecanoyl-phosphate (n-C16:1)  (cytosol)
   Genes: ETEC_1159 and ETEC_1155

115. Acylphosphatase (C16:1)
   H2O + Hexadecanoyl-phosphate (n-C16:1) -> 2 H+ + Hexadecenoate (n-C16:1) + Phosphate  (cytosol)
   Genes: ETEC_1038

116. 2-acyl-glycerophospho-ethanolamine acyltransferase (n-C16:1)
   2-Acyl-sn-glycero-3-phosphoethanolamine (n-C16:1) + ATP + Hexadecenoate (n-C16:1) -> AMP + Phosphatidylethanolamine (dihexadec-9enoyl, n-C16:1) + Diphosphate  (cytosol)
   Genes: ETEC_3023

117. 2-acyl-glycerophospho-glycerol acyltransferase (n-C16:1)
   2-Acyl-sn-glycero-3-phosphoglycerol (n-C16:1) + ATP + Hexadecenoate (n-C16:1) -> AMP + Phosphatidylglycerol (dihexadec-9-enoyl, n-C16:1) + Diphosphate  (cytosol)
   Genes: ETEC_3023

118. Acyl-(acyl carrier protein):phosphate acyltransferase (C18:0)
   H+ + Octadecanoyl-ACP (n-C18:0ACP) + Phosphate -> Acyl carrier protein + Octadecanoyl-phosphate (n-C18:0)  (cytosol)
   Genes: ETEC_1159 and ETEC_1155

119. Acylphosphatase (C18:0)
   H2O + Octadecanoyl-phosphate (n-C18:0) -> 2 H+ + Octadecanoate (n-C18:0) + Phosphate  (cytosol)
   Genes: ETEC_1038

120. 2-acyl-glycerophospho-ethanolamine acyltransferase (n-C18:0), EC 2.3.1.40
   2-Acyl-sn-glycero-3-phosphoethanolamine (n-C18:0) + ATP + Octadecanoate (n-C18:0) -> AMP + Phosphatidylethanolamine (dioctadecanoyl, n-C18:0) + Diphosphate  (cytosol)
   Genes: ETEC_3023

121. 2-acyl-glycerophospho-glycerol acyltransferase (n-C18:0)
   2-Acyl-sn-glycero-3-phosphoglycerol (n-C18:0) + ATP + Octadecanoate (n-C18:0) -> AMP + Phosphatidylglycerol (dioctadecanoyl, n-C18:0) + Diphosphate  (cytosol)
   Genes: ETEC_3023

122. Acyl-(acyl carrier protein):phosphate acyltransferase (C18:1)
   H+ + Cis-octadec-11-enoyl-[acyl-carrier protein] (n-C18:1) + Phosphate -> Acyl carrier protein + Octadecanoyl-phosphate (n-C18:1)  (cytosol)
   Genes: ETEC_1159 and ETEC_1155

123. Acylphosphatase (C18:1)
   H2O + Octadecanoyl-phosphate (n-C18:1) -> 2 H+ + Octadecenoate (n-C18:1) + Phosphate  (cytosol)
   Genes: ETEC_1038

124. 2-acyl-glycerophospho-ethanolamine acyltransferase (n-C18:1)
   2-Acyl-sn-glycero-3-phosphoethanolamine (n-C18:1) + ATP + Octadecenoate (n-C18:1) -> AMP + Phosphatidylethanolamine (dioctadec-11-enoyl, n-C18:1) + Diphosphate  (cytosol)
   Genes: ETEC_3023

Subsystem: Glycerophospholipid Metabolism